Klc1: innate immunity interactions
Curated in InnateDB. Organism: Mus musculus.

Complex of 3 interactors (physical association). coimmunoprecipitation, brain, PMID 19491104
Complex of 3 interactors (physical association). pull down, epithelial cell, embryonic kidney cell line, PMID 12893827
Klc1 interacts with App (physical association). coimmunoprecipitation, PMID 12893827
Mapk8ip1 interacts with Klc1 (physical association). affinity chromatography technology, PMID 15767678; pull down, epithelial cell, embryonic kidney cell line, PMID 12893827
Mapk8ip2 interacts with Klc1 (physical association). affinity chromatography technology, PMID 15767678; anti tag coimmunoprecipitation, epithelial cell, embryonic kidney cell line, PMID 12893827
Mapk8ip3 interacts with Klc1 (physical association). affinity chromatography technology, PMID 15767678; anti tag coimmunoprecipitation, epithelial cell, embryonic kidney cell line, PMID 12893827